EC 2.1.1.324: dTDP-4-amino-2,3,4,6-tetradeoxy-D-glucose N,N-dimethyltransferase (BRENDA)
Reaction: 2 S-adenosyl-L-methionine + dTDP-4-(methylamino)-2,3,4,6-tetradeoxy-alpha-D-erythro-hexopyranose = 2 S-adenosyl-L-homocysteine + dTDP-alpha-D-forosamine
Class: Transferases > Transferring one-carbon groups > Methyltransferases
Synonyms: SpnS, TDP-4-amino-2,3,6-trideoxy-D-glucose N,N-dimethyltransferase
KEGG pathways: Biosynthesis of secondary metabolites; Polyketide sugar unit biosynthesis
MetaCyc pathways: dTDP-alpha-D-forosamine biosynthesis

Protein in Saccharopolyspora spinosa: spnS (Q9ALP0) [Hong 2008]
Natural substrates and products in Saccharopolyspora spinosa: S-adenosyl-L-methionine + dTDP-4-amino-2,3,4,6-tetradeoxy-alpha-D-erythro-hexopyranose -> S-adenosyl-L-homocysteine + dTDP-alpha-D-forosamine [Hong 2008]
Metals and ions in Saccharopolyspora spinosa: Mg2+ (2 mM used in assay conditions) [Hong 2008]
Subunits in Saccharopolyspora spinosa: homodimer (2 * 28000, SDS-PAGE) [Hong 2008]; homodimer (2 * 28730, calculated from amino acid sequence) [Hong 2008]
Molecular weight in Saccharopolyspora spinosa: 28000 Da (2 * 28000, SDS-PAGE) [Hong 2008]; 28730 Da (2 * 28730, calculated from amino acid sequence) [Hong 2008]; 61200 Da (gel filtration) [Hong 2008]
Cloning in Saccharopolyspora spinosa: expressed in Escherichia coli BL21(DE3) cells [Hong 2008]
Purification in Saccharopolyspora spinosa: Ni-NTA column chromatography and Sephacryl S-200 gel filtration [Hong 2008]
Names used in Saccharopolyspora spinosa: SpnS [Hong 2008]

References:
[Hong 2008] Hong, L.; Zhao, Z.; Melancon III, C.; Zhang, H.; Liu, H. In vitro characterization of the enzymes involved in TDP-D-forosamine biosynthesis in the spinosyn pathway of Saccharopolyspora spinosa (2008), J. Am. Chem. Soc., 130, 4954-4967.